cerebral vasculature development enabled by tomm7 Drer
Organism: Danio rerio
Type: Gene Ontology causal activity model
Gene products: tomm7

Activities:
1. activity of tomm7 [mutant phenotype: PMID 39615461]
   part of: vasculature development [PMID 39615461]